Selenocysteinyl-tRNA(Sec) biosynthesis in Shewanella sp. (strain W3-18-1)

Class: Aminoacyl-tRNA biosynthesis

Sub-pathway: L-seryl-tRNA(Sec) from L-serine and tRNA(Sec)
Step 1 of 1: Serine--tRNA ligase, gene serS (Sputw3181_2005), UniProt A1RJJ4, EC 6.1.1.11
  tRNA(Ser) + L-serine + ATP = L-seryl-tRNA(Ser) + AMP + diphosphate + H(+) [RHEA:12292]
  tRNA(Sec) + L-serine + ATP = L-seryl-tRNA(Sec) + AMP + diphosphate + H(+) [RHEA:42580]
  Location: Cytoplasm
  Function: Catalyzes the attachment of serine to tRNA(Ser). Is also able to aminoacylate tRNA(Sec) with serine, to form the misacylated tRNA L-seryl-tRNA(Sec), which will be further converted into selenocysteinyl-tRNA(Sec).
  Evidence for the pathway: by sequence model
